Organism: Homo sapiens
Category: Metabolite Pathway / Metabolic

## Description
Oxtriphylline is a drug that is not metabolized by the human body as determined by current research and biotransformer analysis. Oxtriphylline passes through the liver and is then excreted from the body mainly through the kidney.

## Proteins
Solute carrier organic anion transporter family member 1B1 (SLCO1B1, Q9Y6L6)

## Compounds and other labels in the diagram
Liver; Oxtriphylline

## References
PMID 29126136, PMID 10358072, PMID 10601278, PMID 10644574

Pathway: Oxtriphylline Drug Metabolism (SMP0130631)